Organism: Legionella pneumophila subsp. pneumophila (strain Philadelphia 1 / ATCC 33152 / DSM 7513)

Sub-pathway: N-formimidoyl-L-glutamate from L-histidine
Step 1 of 3: Histidine ammonia-lyase, gene hutH (lpg1380), UniProt Q5ZVR0, EC 4.3.1.3
  L-histidine = trans-urocanate + NH4(+) [RHEA:21232]
  Location: Cytoplasm
  Evidence for the pathway: by sequence model
Step 3 of 3: Imidazolonepropionase, gene hutI (lpg0711), UniProt Q5ZXM0, EC 3.5.2.7
  4-imidazolone-5-propanoate + H2O = N-formimidoyl-L-glutamate [RHEA:23660]
  Cofactors: Zn(2+), Fe(3+)
  Location: Cytoplasm
  Function: Catalyzes the hydrolytic cleavage of the carbon-nitrogen bond in imidazolone-5-propanoate to yield N-formimidoyl-L-glutamate. It is the third step in the universal histidine degradation pathway.
  Evidence for the pathway: by sequence model

Sub-pathway: L-glutamate from N-formimidoyl-L-glutamate (hydrolase route)
Step 1 of 1: Formimidoylglutamase, gene hutG (lpg0709), UniProt Q5ZXM2, EC 3.5.3.8
  N-formimidoyl-L-glutamate + H2O = formamide + L-glutamate [RHEA:22492]
  Cofactors: Mn(2+)
  Evidence for the pathway: by sequence model

Pathway: L-histidine degradation into L-glutamate (amino-acid degradation) in Legionella pneumophila subsp. pneumophila (strain Philadelphia 1 / ATCC 33152 / DSM 7513).
